Chondroitin-GalNAc-6S (cpd26717) in ModelSEED biochemistry

formula C54H78N3O50R3S2, charge -4; SMILES *[NH2+][C@@H](CO[C@@H]1OC[C@@H](O[C@@H]2O[C@H](CO)[C@H](O)[C@H](O[C@@H]3O[C@H](CO)[C@H](O)[C@H](O[C@@H]4O[C@H](C(=O)[O-])[C@@H](O[C@@H]5O[C@H](COS(=O)(=O)[O-])[C@H](O)[C@H](O[C@@H]6O[C@H](C(=O)[O-])[C@@H](O[C@@H]7O[C@H](COS(=O)(=O)[O-])[C@H](O)[C@H](OC8O[C@H](C(=O)[O-])[C@@H](O*)[C@H](O)[C@H]8O)[C@H]7NC(C)=O)[C@H](O)[C@H]6O)[C@H]5NC(C)=O)[C@H](O)[C@H]4O)[C@H]3O)[C@H]2O)[C@H](O)[C@H]1O)C(*)=O

Synonyms: [chondroitin]-N-acetyl-galactosamine 6'-sulfate; a [chondroitin-sulfate] containing 6-O-sulfo-N-acetylgalactosamine; chondroitin-6-sulfate

MetaCyc Chondroitin-GalNAc-6S

Formed in:
- 3-phosphoadenylylsulfate + Chondroitin-N-acetyl-galactosamines <=> Adenosine 3-5-bisphosphate + H+ + Chondroitin-GalNAc-6S (rxn19306, EC 2.8.2.17)
- 3-phosphoadenylylsulfate + chondroitin-[core protein] <=> Adenosine 3-5-bisphosphate + H+ + Chondroitin-GalNAc-6S (rxn58641)
Consumed in:
- H2O + Chondroitin-GalNAc-6S <=> Sulfate + H+ + Chondroitin-N-acetyl-galactosamines (rxn17887, EC 3.1.6.4)
- H2O + Chondroitin-GalNAc-6S <=> Sulfate + H+ + chondroitin-[core protein] (rxn60098)